Organism: Hyphomonas neptunium ATCC 15444
Source: RegPrecise 3
Regulator type: RNA regulatory element
Size: 1 genes in 1 operons
Method: comparative genomics reconstruction; positions are relative to the first gene's start codon

Regulated operons:
- ykkC. Element: CAGGAGGACGGCCTC... at -62 (score 32.7). Genes: ykkC (HNE_2609): Quaternary ammonium compound-resistance protein sugE.

Regulon: mini-ykkC regulon
Biological process: Multidrug resistance
Regulator family: RF01068
Regulog: mini-ykkC - Rhodobacterales
